Curated chemical-gene interactions, Comparative Toxicogenomics Database
Organism: Mus musculus

The compound results in increased expression of mRNA:
- Abca1, Abcg1, Nr1h2, Nr1h3 (PMID 24582563)

The compound results in increased activity of protein:
- Nr1h2, Nr1h3 (PMID 24582563)

The compound results in decreased activity of protein:
- Ptgs1, Ptgs2 (PMID 28849589)

The compound results in increased expression of protein:
- Slc2a4 (PMID 35270128)

Interactions in context:
- the compound inhibits the reaction [Lipopolysaccharides results in decreased expression of ABCD2 mRNA] (PMID 36671029)
- the compound inhibits the reaction [Lipopolysaccharides results in decreased activity of ACOX1 protein] (PMID 36671029)
- the compound inhibits the reaction [Lipopolysaccharides results in increased activity of CAT protein] (PMID 36671029)
- the compound inhibits the reaction [Lipopolysaccharides results in increased expression of IL1B mRNA] (PMID 36671029)
- the compound results in increased expression of and results in increased phosphorylation of IRS1 protein (PMID 35270128)
- the compound inhibits the reaction [Lipopolysaccharides results in increased expression of NOS2 mRNA] (PMID 36671029)
- the compound inhibits the reaction [Lipopolysaccharides results in increased expression of NOS2 protein] (PMID 36671029)
- the compound inhibits the reaction [Lipopolysaccharides results in increased expression of TNF mRNA] (PMID 36671029)
- the compound binds to and results in decreased activity of TRPV1 protein (PMID 22837009)

Effects on cell and tissue processes:
- the compound inhibits the reaction [Capsaicin results in increased behavioral response to chemical pain], in Foot (PMID 31926196)
- the compound inhibits the reaction [[Capsaicin results in increased calcium ion import] which results in increased transport of Calcium], in Spinal Cord, Synaptosomes (PMID 22837009)
- the compound results in decreased cellular extravasation, in Foot, Leukocytes (PMID 28849589)
- the compound inhibits the reaction [Lipopolysaccharides results in increased cellular response to oxidative stress], in Microglia, Cell Line (PMID 36671029)
- the compound results in decreased detection of chemical stimulus involved in sensory perception of pain, in Foot (PMID 22837009)
- the compound results in decreased detection of mechanical stimulus involved in sensory perception of pain, in Foot (PMID 22837009)
- the compound results in decreased detection of temperature stimulus involved in sensory perception of pain, in Foot (PMID 22837009)
- [the compound results in increased positive regulation of glucose import] which results in increased uptake of Glucose, in Muscle, Skeletal, Cell Line (PMID 35270128)
- the compound inhibits the reaction [Lipopolysaccharides results in increased positive regulation of inflammatory response], in Microglia, Cell Line (PMID 36671029)
- the compound inhibits the reaction [[Lipopolysaccharides results in increased positive regulation of nitric oxide biosynthetic process] which results in increased abundance of Nitric Oxide], in Microglia, Cell Line (PMID 36671029)
- the compound inhibits the reaction [[Lipopolysaccharides results in increased positive regulation of reactive oxygen species biosynthetic process] which results in increased abundance of Reactive Oxygen Species], in Microglia, Cell Line (PMID 36671029)
- the compound affects regulation of mitochondrial membrane potential, in Microglia, Cell Line, Mitochondria, Mitochondrial Membranes (PMID 24582563)
- the compound inhibits the reaction [Reserpine results in increased response to pain], in Foot (PMID 31926196)
- the compound results in decreased response to pain, in Sciatic Nerve (PMID 28849589)
- the compound inhibits the reaction [Capsaicin results in increased sensory perception of pain], in Foot (PMID 22837009)
- the compound inhibits the reaction [Reserpine results in increased thigmotaxis], in Foot (PMID 31926196)

Compound: spinasterol (MeSH C031312)
